Curated chemical-gene interactions, Comparative Toxicogenomics Database
Organism: Orbicella franksi

The compound results in increased expression of mRNA:
- ABCB1 (PMID 19501419)

Compound: Vinblastine (MeSH D014747)
